Text mining of the figure suggests these Homo sapiens genes: GSDMD, NLRP3, BAX, GPX4, ACSL4

Caption: Crosstalk between HIF-1α and regulated cell death pathways in the osteoimmune microenvironment during Staphylococcus aureus-induced osteomyelitis. Following Staphylococcus aureus (Sa) infection, the osteomyelitic lesion becomes hypoxic. Hypoxia activates HIF-1α through MAPK and NF-κB signaling pathways, leading to downstream inflammasome activation and increased secretion of pro-inflammatory cytokines. Activated caspase-1 cleaves gasdermin D (GSDMD), while Sa-secreted lipopolysaccharide (LPS) directly activates caspase-4/5/11, triggering pyroptosis via N-terminal GSDMD (N-GSDMD) pore formation. In turn, immune cells release pro-inflammatory factors that enhance HIF-1α activation in osteoblasts, increasing the expression of transferrin receptor (TFRC) and causing intracellular iron overload, thereby promoting ferroptosis and amplifying inflammation. HIF-1α also modulates ferroptosis by upregulating SLC7A11 and GPX4, and downregulating ACSL4. In parallel, HIF-1α suppresses caspase-9 activity, thereby attenuating apoptosis. Sa infection also promotes apoptosis through multiple mechanisms: its surface protein A (SpA) upregulates pro-apoptotic factors p53 and Bax, and downregulates the anti-apoptotic protein Bcl-2. Additionally, SpA can engage TNFR1, activating the NF-κB and JNK pathways and ultimately leading to caspase-3-dependent apoptosis. These regulated cell death processes (pyroptosis, ferroptosis, and apoptosis) collectively contribute to the release of damage-associated molecular patterns (DAMPs), which recruit and activate additional immune cells, further exacerbating inflammation
Paper: HIF-1α at the intersection of hypoxia, ferroptosis-associated stress, and cell death crosstalk in osteomyelitis. Jinglin Li, et al. Front Cell Dev Biol. 2026 Jan 30;14(NA). PMC12901439, F6
Pathway figure: Crosstalk between HIF-1A and regulated cell death pathways in the osteoimmune microenvironment during Staphylococcus aureus-induced osteomyelitis
